MNXR112728: CMP-N-acetylneuraminate:beta-D-galactosyl-(1->4)-N-acetyl-D-glucosaminyl-glycoprotein alpha-(2->3)-N-acetylneuraminyltransferase

Reaction: CMP + G05914 = CMP-N-acetylneuraminate + G13054
Not balanced or not checked.
EC numbers: 2.4.3.6 (N-acetyllactosaminide alpha-2,3-sialyltransferase)

The same reaction in each source database:
- KEGG R09297 (CMP-N-acetylneuraminate:beta-D-galactosyl-(1->4)-N-acetyl-D-glucosaminyl-glycoprotein alpha-(2->3)-N-acetylneuraminyltransferase): CMP-N-acetylneuraminate + G13054 <=> CMP + G05914
